RHEA:70459: a 1,N(6)-etheno-2'-deoxyadenosine in single-stranded DNA + 2-oxoglutarate + O2 + H2O = a 2'-deoxyadenosine in single-stranded DNA + glyoxal + succinate + CO2

Left side:
- a 1,N(6)-etheno-2'-deoxyadenosine in single-stranded DNA: GENERIC:17904; reactive part 1,N(6)-etheno-dAMP residue (CHEBI:189583)
- 2-oxoglutarate [2-oxoglutarate(2−)]: CHEBI:16810; formula C5H4O5, charge -2; SMILES O=C([O-])CCC(=O)C(=O)[O-]
- O2 [dioxygen]: CHEBI:15379; formula O2, charge 0; SMILES O=O
- H2O [water]: CHEBI:15377; formula H2O, charge 0; SMILES O
Right side:
- a 2'-deoxyadenosine in single-stranded DNA: GENERIC:17896; reactive part dAMP residue (CHEBI:90615)
- glyoxal: CHEBI:34779; formula C2H2O2, charge 0; SMILES O=CC=O
- succinate [succinate(2−)]: CHEBI:30031; formula C4H4O4, charge -2; SMILES O=C([O-])CCC(=O)[O-]
- CO2 [carbon dioxide]: CHEBI:16526; formula CO2, charge 0; SMILES O=C=O
Reaction SMILES (left to right): *O[C@H]1C[C@H](N2C=NC3=C2N=CN2/C=C\N=C\32)O[C@@H]1COP(*)(=O)[O-].O=C([O-])CCC(=O)C(=O)[O-].O=O.[H]O[H]>>*O[C@H]1C[C@H](N2C=NC3=C2N=CN=C3N)O[C@@H]1COP(*)(=O)[O-].[H]C(=O)C([H])=O.O=C([O-])CCC(=O)[O-].O=C=O
Status: approved, chemically balanced.

Enzymes curated in Swiss-Prot (3 proteins, 3 organisms):
- Homo sapiens (Human): ALKBH2, DNA oxidative demethylase ALKBH2 (Q6NS38; physiological direction left-to-right; experimental; PMID:25797601)
- Bos taurus (Bovine): ALKBH2, DNA oxidative demethylase ALKBH2 (Q58DM4; physiological direction left-to-right; by similarity)
- Mus musculus (Mouse): Alkbh2, DNA oxidative demethylase ALKBH2 (Q6P6J4; physiological direction left-to-right; by similarity)

Literature: PMID:16200073, PMID:18519673, PMID:25797601, PMID:34500720
